Ortholog: thiosulfate dehydrogenase (quinone)
KEGG ortholog K05908
Symbol: doxDA
EC: 1.8.5.2

Reactions catalysed
- 2 Thiosulfate + Decylubiquinone <=> Tetrathionate + Decylubiquinol (R07177)

Pathways
- Sulfur metabolism (map00920)
- Metabolic pathways (map01100)
- Microbial metabolism in diverse environments (map01120)
- Sulfur cycle (map01320)

Modules
- Sulfur oxidation, tetrathionate intermediate (S4I) pathway, thiosulfate => sulfur + sulfate + thiosulfate (M00984)

Functional classification
- Enzymes > 1. Oxidoreductases > 1.8  Acting on a sulfur group of donors > 1.8.5  With a quinone or similar compound as acceptor > 1.8.5.2  thiosulfate dehydrogenase (quinone)

Cross-references
- COG: COG2259
- GO: 0043831
- TC: 3.D.4.9

References
- Muller FH et al. Coupling of the pathway of sulphur oxidation to dioxygen reduction: characterization of a novel membrane-bound thiosulphate:quinone oxidoreductase. Mol Microbiol 53:1147-60 (2004) doi:10.1111/j.1365-2958.2004.04193.x
